CMP-3-deoxy-D-manno-octulosonate biosynthesis in Pectobacterium carotovorum subsp. carotovorum (strain PC1)

Class: Nucleotide-sugar biosynthesis

Sub-pathway: CMP-3-deoxy-D-manno-octulosonate from 3-deoxy-D-manno-octulosonate and CTP
Step 1 of 1: 3-deoxy-manno-octulosonate cytidylyltransferase, gene kdsB (PC1_1772), UniProt C6DFA4, EC 2.7.7.38
  3-deoxy-alpha-D-manno-oct-2-ulosonate + CTP = CMP-3-deoxy-beta-D-manno-octulosonate + diphosphate [RHEA:23448]
  Location: Cytoplasm
  Function: Activates KDO (a required 8-carbon sugar) for incorporation into bacterial lipopolysaccharide in Gram-negative bacteria.
  Evidence for the pathway: by sequence model
